The Respiratory Supercomplex Factor (Rcf) Family (TC 8.A.112)
============================================================

Transporter Classification Database family. Class 8: Accessory Factors Involved in Transport; subclass 8.A: Auxiliary transport proteins. Superfamily: Ubiquitin Ligase (UL) Superfamily. 21 transport systems.

8.A.112.1.1  The Saccharomyces cerevisiae respiratory supercomplex factor 1 (Rcf1) protein of 159 aas and 2 apparent TMSs is located in the mitochondrial inner membrane where it is involved in formation of supercomplexes composed of respiratory complexes III and IV (Zhou et al. 2018). See family description for more details.
  Example: Rcf1 of Saccharomyces cerevisiae
  Protein: RCF1 (Q03713) - Respiratory supercomplex factor 1, mitochondrial - Saccharomyces cerevisiae (strain ATCC 204508 / S288c) (Baker's yeast) - 2 TMS - Mitochondrion membrane / Multi-pass membrane protein
  Structures: 5NF8

8.A.112.1.2  Rcf1 homolog of 213 aas and 2 predicted TMSs.
  Example: Rcf1 of Hypocrea virens (Gliocladium virens) (Trichoderma virens)
  Protein: G9MIR9 - Uncharacterized protein - Hypocrea virens (strain Gv29-8 / FGSC 10586) (Gliocladium virens) - 2 TMS

8.A.112.1.3  Rcf1 homologue with 2 predicted TMSs.
  Example: Rcf1 of Tremella mesenterica
  Protein: XP_007004483.1 - hypothetical protein TREMEDRAFT_30963 - Tremella mesenterica DSM 1558 - 1 TMS

8.A.112.1.4  Rcf1 homologue of 102 aas and 2 predicted TMSs. The usual C-terminal domain is lacking.
  Example: Rcf1 of Drosophila melanogaster (Fruit fly)
  Protein: CG9921 (Q9VXH4) - RE16337p - Drosophila melanogaster (Fruit fly) - 2 TMS

8.A.112.1.5  HIG1 domain family member 2A, mitochondrial protein of 106 aas and 2 predicted TMSs.
  Example: Rcf1 homologue of Homo sapiens
  Protein: HIGD2A (Q9BW72) - HIG1 domain family member 2A, mitochondrial - Homo sapiens (Human) - 2 TMS - Mitochondrion membrane / Multi-pass membrane protein

8.A.112.1.6  RING-H2 finger protein ATL48 of 349 aas and 3 predicted TMSs. This protein is involved in the pathway protein ubiquitination
  Example: Ring-H2 protein of Arabidopsis thaliana (Mouse-ear cress)
  Protein: ATL48 (Q7X843) - RING-H2 finger protein ATL48 - Arabidopsis thaliana (Mouse-ear cress) - 3 TMS - Membrane / Multi-pass membrane protein

8.A.112.1.7  Uncharacterized protein of 107 aas and 2 predicted TMSs.
  Example: UP of Guillardia theta
  Protein: GUITHDRAFT_116145 (L1IN26) - Uncharacterized protein - Guillardia theta CCMP2712 - 2 TMS

8.A.112.1.8  E3 ubiquitin ligase BIG BROTHER-related of 211 aas and possibly 2 N-terminal TMSs.
  Example: E3 ubiquitin liganse of Gossypium hirsutum
  Protein: XP_016729487.1 - PREDICTED: E3 ubiquitin ligase BIG BROTHER-related - Gossypium hirsutum

8.A.112.1.9  Uncharacterized protein of 397 aas and from 1 - 4 TMSs.
  Example: UP of Candidatus Heimdallarchaeota archaeon (marine sediment metagenome)
  Protein: NHJ03480.1 - hypothetical protein EAX90_01545 - Candidatus Heimdallarchaeota archaeon - 1 TMS

8.A.112.2.1  The mitochondrial respiratory supercomplex factor 2 (Rcf2) of 224 aas and 4 apparent TMSs in a 2 + 2 TMS apparent arrangement. According to Zhou et al. 2018, there is a 5th TMS at the C-terminus, but it is strongly hydrophilic. See family description for the structure and function of Rcf2. Each Rcf2 monomer in the dimer has two soluble α-helices and five putative transmembrane (TM) α-helices, including an unexpectedly charged TMS at the C terminus, which mediates dimer formation. Inter-monomer salt bridges and hydrogen bondsare poresent at the dimer interface, which stabilize the Rcf2 dimer structure. Possible structural changes upon embedding Rcf2 into a native lipid environment have been proposed (Zhou et al. 2021).
  Example: Rcf2 of Saccharomyces cerevisiae
  Protein: RCF2 (P53721) - Respiratory supercomplex factor 2, mitochondrial - Saccharomyces cerevisiae (strain ATCC 204508 / S288c) (Baker's yeast) - 4 TMS - Mitochondrion membrane / Multi-pass membrane protein
  Structures: 6T0B, 6T15

8.A.112.2.2  Rcf2 homologue of 257 aas and 4 apparent TMSs in a 2 + 2 TMS arrangement.
  Example: Rcf2 of Xylona heveae
  Protein: XP_018187900.1 - hypothetical protein L228DRAFT_248020 - Xylona heveae TC161 - 4 TMS

8.A.112.2.3  Rcf2 homologue of 209 aas and 4 TMSs.
  Example: Rcf2 of Mucor ambiguus
  Protein: GAN10793.1 - conserved hypothetical protein - Mucor ambiguus - 3 TMS

8.A.112.2.4  Half sized Rcf2 homologue of 98 aas and 2 TMSs, also showing significant sequence similarity to Rcf1 proteins.
  Example: Rcf1/2 homolog of Coffea arabica
  Protein: XP_027119350.1 - uncharacterized protein LOC113736527 - Coffea arabica - 1 TMS

8.A.112.2.5  Uncharacterized protein of 83 aas and 2 TMSs.
  Example: UP of Scleroderma citrinum
  Protein: KIM54574.1 - hypothetical protein SCLCIDRAFT_1221875 - Scleroderma citrinum Foug A - 1 TMS

8.A.112.2.6  Putative hypoxia induced protein of 78 aas and 2 TMSs.
  Example: Hypoxia induced protein of Rosa chinensis
  Protein: PRQ59561 - PRQ59561.1 putative hypoxia induced protein - Rosa chinensis - 2 TMS

8.A.112.2.7  Uncharacterized protein of 87 aas and 2 TMSs.
  Example: UP of Chlorella variabilis (Green alga)
  Protein: CHLNCDRAFT_133042 (E1Z281) - Uncharacterized protein - Chlorella variabilis (Green alga) - 2 TMS

8.A.112.3.1  HIG1 domain protein of 104 aas and 2 TMSs.
  Example: HIG1 domain protein of Brachionus plicatilis
  Protein: RNA40587.1 - HIG1 domain family member mitochondrial - Brachionus plicatilis - 2 TMS

8.A.112.3.2  Uncharacterized protein of 98 aas and 2 TMSs.
  Example: UP of Danaus plexippus
  Protein: OWR47034.1 - hypothetical protein KGM_208710 - Danaus plexippus plexippus - 2 TMS

8.A.112.3.3  HIG1 domain protein of 82 aas and 2 TMSs.
  Example: HIG1 protein of Aphis gossypii
  Protein: XP_027849629.1 - HIG1 domain family member 1C-like - Aphis gossypii - 2 TMS

8.A.112.3.4  HIG1 domain protein of 110 aas and 3 TMSs.
  Example: HIG1 protein of Homo sapiens
  Protein: XP_011536951 - XP_011536951.1 HIG1 domain family member 1C isoform X5 - Homo sapiens - 3 TMS

8.A.112.4.1  Uncharacterized protein of 140 aas and possibly 2 TMSs.
  Example: UP of Bacillus subtilis
  Protein: KIL30772.1 - hypothetical protein B4067_0232 - Bacillus subtilis subsp. subtilis